dTDP-D-olivose:UWM6 9-C-beta-D-olivosyltransferase
KEGG reaction R09345

[Equation]
UWM6 + dTDP-D-olivose <=> C1'-C9-Glycosylated UWM6 + dTDP

[Compounds]
* dTDP (C00363, C10H16N2O11P2)
* dTDP-D-olivose (C11923, C16H26N2O14P2)
* UWM6 (C18678, C19H18O6)
* C1'-C9-Glycosylated UWM6 (C18681, C25H28O9)

[Substrate-product pairs]
* dTDP / dTDP-D-olivose (RC00005)
* UWM6 / C1'-C9-Glycosylated UWM6 (RC00432)

[Pathways]
* Biosynthesis of type II polyketide products (map01057)
* Biosynthesis of secondary metabolites (map01110)

[Enzymes]
* (EC 2.4.1.-)

[Orthologs]
* glycosyltransferase (urdGT2, K15936)

[Comment]
* glycosyltransferase, UrdGT2
